Reaction: NADP(+) + 3-Hydroxypimeloyl-[acp] methyl ester = 3-Ketopimeloyl-[acp] methyl ester + NADPH
Not balanced or not checked.
Compounds:
- NADP(+) (MNXM5; chebi:58349), C21H25N7O17P3, charge -3, SMILES NC(=O)C1=CC=C[N+]([C@@H]2O[C@H](COP(=O)([O-])OP(=O)([O-])OC[C@H]3O[C@@H](N4C=NC5=C4N=CN=C5N)[C@H](OP(=O)([O-])[O-])[C@@H]3O)[C@@H](O)[C@H]2O)=C1
- 3-Hydroxypimeloyl-[acp] methyl ester (MNXM725915; keggC:C20377), C8H13O4S*, charge 0, SMILES [*]SC(=O)CC(O)CCCC(=O)OC
- 3-Ketopimeloyl-[acp] methyl ester (MNXM725937; keggC:C20376), C8H11O4S*, charge 0, SMILES [*]SC(=O)CC(=O)CCCC(=O)OC
- NADPH (MNXM738702; chebi:57783), C21H26N7O17P3, charge -4, SMILES NC(=O)C1=CN([C@@H]2O[C@H](COP(=O)([O-])OP(=O)([O-])OC[C@H]3O[C@@H](N4C=NC5=C4N=CN=C5N)[C@H](OP(=O)([O-])[O-])[C@@H]3O)[C@@H](O)[C@H]2O)C=CC1

The same reaction in each source database:
- KEGG: 3-Ketopimeloyl-[acp] methyl ester + NADPH + H+ <=> 3-Hydroxypimeloyl-[acp] methyl ester + NADP+
- ModelSEED: NADPH + H+ + 3-Ketopimeloyl-[acp] methyl ester = NADP + 3-Hydroxypimeloyl-[acp] methyl ester

Names: 3-hydroxypimeloyl-[acp]-methyl-ester:NADP+ oxidoreductase; 3-oxoacyl-[acyl-carrier-protein] reductase
EC numbers: 1.1.1.100 (3-oxoacyl-[acyl-carrier-protein] reductase)
Source identifiers: KEGG R10120, ModelSEED rxn40019
MetaNetX MNXR150755
